Caption: Proposed metabolism of ethanol fermentation to propionate via the acrylate pathway in A. neopropionicum. Coloured areas designate the following modules: ethanol oxidation (blue), acetate production (green), pyruvate synthesis (yellow), lactate production and acrylate pathway (purple), redox cofactor regeneration and ATPase (red). Numbers in reactions correspond to the following enzymes and reaction ids in the model: 1,2, aldehyde-alcohol dehydrogenase (rxn00543_c0 and rxn00171_c0); 3, phosphate acetyltransferase (rxn00173_c0); 4, acetate kinase (rxn00225_c0); 5, pyruvate:ferredoxin oxidoreductase (PFOR; rxn05938_c0); 6, NAD-dependent D-lactate dehydrogenase (rxn00500_c0); 7, propionate-CoA:lactoyl-CoA transferase (rxn01056_c0); 8, lactoyl-CoA dehydratase (rxn02123_c0); 9, acryloyl-CoA reductase (rxn40050_c0); 10, ATPase (rxn10042_c0); 11, Rnf complex (Rnf_c0)
Paper: Genome-scale metabolic modelling enables deciphering ethanol metabolism via the acrylate pathway in the propionate-producer Anaerotignum neopropionicum. Sara Benito-Vaquerizo, et al. Microb Cell Fact. 2022;21:116. PMC9205015, F5
Pathway figure: Genome-scale metabolic modelling enables deciphering ethanol metabolism via the acrylate pathway in the propionate-producer Anaerotignum neopropionicum
